Automatic matches of the figure's words to Homo sapiens gene names (unchecked): ADCY8, TP53, MDM2, ADCY7, ADCY6, ADCY4, ADCY9, ADCY10, ADCY5, ADCY3, ADCY1, ADCY2

Caption: a | MDM2 and SIRT1 negatively regulate p53 and prevent upregulation of p53 under normal conditions. b | Small-molecule inhibitors of MDM2 have been shown to inhibit cell growth and induce apoptosis in some tumour cell lines. c | Use of small-molecule inhibitors of SIRT1 in tumour cells that overexpress the protein may sensitize the cells to a combination of therapeutics, inducing a stronger p53 response and promoting apoptosis of tumour cells. Ac, acetyl; Ub, ubiquitin.
Paper: How does SIRT1 affect metabolism, senescence and cancer?. Christopher L. Brooks, et al. Nat Rev Cancer. ;9(2):123-128. PMC2857763, F2
Pathway figure: How does SIRT1 affect metabolism, senescence and cancer?
